QCR9 (SGD:S000003415)
Organism: Saccharomyces cerevisiae S288C
Type: Gene Ontology causal activity model

Annotated activities:
- QCR9 acts in mitochondrial respiratory chain complex III assembly [mutant phenotype: PMID 8389362]
- QCR9 acts in mitochondrial electron transport, ubiquinol to cytochrome c [mutant phenotype: PMID 1332881]
- QCR9 acts in aerobic respiration [mutant phenotype: PMID 1332881]
Other statements:
- QCR9 (contributes to quinol-cytochrome-c reductase activity) [mutant phenotype: PMID 1332881]
- QCR9 (located in mitochondrion) [high throughput direct assay: PMID 16823961]
- QCR9 (part of respiratory chain complex III; located in mitochondrion) [direct assay: PMID 10873857]